Pathway figure: Pathways of bile acid biosynthesis in the liver
Paper: Bile acids as regulatory molecules. Phillip B. Hylemon, et al. J Lipid Res. 2009 Aug;50(8):1509-1520. PMC2724047, F1

Caption: Pathways of bile acid biosynthesis in the liver. The neutral and alternative pathways of bile acid biosynthesis are initiated by cholesterol 7α-hydroxylase (CYP7A1) and mitochondrial sterol 27-hydroxylase (CYP27A1), respectively. Sterol 12α-hydroxylase (CYP8B1) determines the ratio of cholic acid to chenodeoxycholic acid synthesized. In humans, the neutral pathway is the major pathway of synthesis under normal physiological conditions. StAR D1, steroidogenic acute regulatory protein D1; 27OH-C, 27-hydroxycholesterol; 25OH-C, 25-hydroxycholesterol; SULT2B1b, hydroxycholesterol sulfotransferase 2B1b; CYP7B1, oxysterol 7α-hydroxylase; BAL, bile acid CoA ligase; BAT, bile acid CoA:amino acid N-acyltransferase.
